Relations of Homo sapiens WNK4 in Comparative Toxicogenomics Database, through Pathway Commons
This database curates links between chemicals and genes. Its gene-to-gene pairs are inferred by rule, often only because both genes are linked to the same chemical, so the cited papers may not show a direct effect.

WNK4 has its expression controlled by PPARA [PMID 19710929]; TGFB1 [PMID 30165855].
WNK4 is affected by 17beta-estradiol [PMID 30165855]; 2-palmitoylglycerol [PMID 37199045]; Butylparaben [PMID 17121429]; N(alpha)-methyl-L-tryptophan [PMID 31054353]; aflatoxin B1 [PMID 27153756, 30157460]; amosite asbestos [PMID 29626692]; aristolochic acid A [PMID 33212167]; benzo[a]pyrene [PMID 27901495]; bis(2-ethylhexyl) phthalate [PMID 31163220]; caffeine [PMID 35688186]; copper(II) sulfate [PMID 19549813]; crocidolite asbestos [PMID 29626692]; cyclosporin A [PMID 25562108]; dicrotophos [PMID 28302478]; hydrogen peroxide [PMID 20044591]; leflunomide [PMID 28988120]; methylparaben [PMID 17121429]; nickel sulfate [PMID 22714537]; paracetamol [PMID 29067470, 33387578]; pirinixic acid [PMID 19710929]; silicon dioxide [PMID 25895662, 34973136]; toluene [PMID 26717081]; valproic acid [PMID 29154799].